Organism: Homo sapiens
Source: DIANA-TarBase

Experimentally supported targets (5):
PKN2, POT1, PPM1A, RC3H2, STARD4

microRNA: hsa-miR-4454
